Transcription factor: TOP1 (DNA topoisomerase I)
Species: Homo sapiens
Database: OmniPath curated transcription factor targets

Targets, with the resources that list them (1):
- BMAL1 (basic helix-loop-helix ARNT like 1): SIGNOR; PMID 22904072
